C1y-C2b:O2x-*:C1b+C1z-C1b+C2c; C1z-C2c:O2x-*:C1a+C1a+C1y-C1a+C1a+C2b
KEGG reaction class RC00201 (atom-type changes at the reaction centre, the different atoms and the matched atoms)

Substrate-product pairs
Squalene / (S)-2,3-Epoxysqualene
Juvenile hormone III / Methyl farnesoate
Farnesoic acid / Juvenile hormone III acid
Emindole SB / 14,15-Epoxyemindole SB

Reactions
Squalene + Oxygen + [Reduced NADPH---hemoprotein reductase] <=> (S)-2,3-Epoxysqualene + [Oxidized NADPH---hemoprotein reductase] + H2O (R02874)
Methyl farnesoate + [Reduced NADPH---hemoprotein reductase] + Oxygen <=> Juvenile hormone III + [Oxidized NADPH---hemoprotein reductase] + H2O (R08148)
Emindole SB + Oxygen + NADPH + H+ <=> 14,15-Epoxyemindole SB + NADP+ + H2O (R10351)
Farnesoic acid + [Reduced NADPH---hemoprotein reductase] + Oxygen <=> Juvenile hormone III acid + [Oxidized NADPH---hemoprotein reductase] + H2O (R10925)
Squalene + 2 Ferrocytochrome b5 + Oxygen + 2 H+ <=> (S)-2,3-Epoxysqualene + 2 Ferricytochrome b5 + H2O (R12355)

Pathways
Steroid biosynthesis (rn00100)
Indole diterpene alkaloid biosynthesis (rn00403)
Sesquiterpenoid and triterpenoid biosynthesis (rn00909)
Insect hormone biosynthesis (rn00981)
Metabolic pathways (rn01100)
Biosynthesis of secondary metabolites (rn01110)

Orthologs
squalene monooxygenase [EC:1.14.14.17] (K00511)
methyl farnesoate epoxidase / farnesoate epoxidase [EC:1.14.14.127 1.14.14.128] (K14937)
FAD dependent monooxygenase [EC:1.14.13.-] (K18386)
alternative squalene epoxidase [EC:1.14.19.-] (K23485)
